cis-2-Methyl-5-isopropylhexa-2,5-dienoic acid (cpd08741) in ModelSEED biochemistry

formula C10H15O2, charge -1, mass 167.0; SMILES C=C(C/C=C(/C)C(=O)[O-])C(C)C; InChIKey HZNKOKJSWBRPRJ-TWGQIWQCSA-M

KEGG C11944

Formed in:
- H2O + NAD + cis-2-Methyl-5-isopropylhexa-2,5-dienal => NADH + 2 H+ + cis-2-Methyl-5-isopropylhexa-2,5-dienoic acid (rxn04270, EC 1.2.1.-)
- Phosphate + AMP + cis-2-Methyl-5-isopropylhexa-2,5-dienoyl-CoA => ATP + CoA + cis-2-Methyl-5-isopropylhexa-2,5-dienoic acid (rxn04272, EC 6.2.1.-)
Consumed in:
- ATP + CoA + cis-2-Methyl-5-isopropylhexa-2,5-dienoic acid <=> PPi + AMP + cis-2-Methyl-5-isopropylhexa-2,5-dienoyl-CoA (rxn11668, EC 6.2.1.-)